IL-13 signaling pathway(JAK1 TYK2 STAT6) ( IL-13 signaling(JAK1 TYK2 STAT6) )
Source: INOH, through Pathway Commons. Organism: Homo sapiens.
Genes (10): IL13, IL13RA1, IL13RA2, IL4, IL4R, IRS1, IRS2, JAK1, STAT6, TYK2
These relations were computed from reaction records, so a cited paper may support only one of the underlying steps. Where INOH names a whole class, such as kinases, every member is listed, tested or not.

Binary relations derived from the pathway's reactions:
JAK1 changes the state of STAT6 [PMID 7544011, 7574495, 7760829, 8085155, 8602264, 8609418 and 16 more].
TYK2 changes the state of STAT6 [PMID 9153303, 9531298, 12039028, 12704343, 16540365, 18502398 and 1 more].
JAK1 controls phosphorylation of IL4R [PMID 8804422, 9181473, 10856136, 12704343, 12791978, 15464449 and 3 more]; STAT6 [PMID 7544011, 7760829, 8085155, 8602264, 8609418, 9045682 and 12 more].
TYK2 controls phosphorylation of IL4R [PMID 12704343, 15541651, 16540365, 18502398]; STAT6 [PMID 9153303, 12039028, 12704343, 16540365, 18502398].
Found in complexes with one another: IL13, IL13RA1, IL4R, JAK1, TYK2 [PMID 10049744, 10433356, 10851054, 12039028, 12040185, 12391192 and 9 more].
Found in complexes with one another: IL13RA1, IL4, IL4R, JAK1, TYK2 [PMID 8266078, 15464449, 15561601, 18502398].
Found in complexes with one another: IL13RA1, IL4R, IRS1, JAK1, TYK2 [PMID 12704343].
Found in complexes with one another: IL13RA1, IL4R, IRS2, JAK1, TYK2 [PMID 12704343].
Found in complexes with one another: IL13RA1, IL4R, JAK1, STAT6, TYK2 [PMID 12039028, 12704343, 15464449].
Found in complexes with one another: IL13, IL13RA2 [PMID 15561601, 18502398].